# Oxydisulfoton
KEGG compound C19009

Properties:
* Formula: C8H19O3PS3
* Exact mass: 290.0234
* Mol weight: 290.41

Classification:
* Pesticides > Obsolete pesticides > Insecticides > Organophosphorus insecticides

Cross-references:
* CAS: 2497-07-6
* PubChem: 124489681
